Promotion, ovarian granular cell tumors
Key event 1054, AOP-Wiki

Level of organisation: Cellular
Component: object Granular Cell Tumor (D016586), action increased
Upstream events: Hyperplasia, ovarian stromal cells

Part of:
- Antiestrogen activity leading to ovarian adenomas and granular cell tumors in the mouse (AOP 165, as adverse outcome)